Organism: Rattus norvegicus
Source: PhosphoSitePlus kinase-substrate dataset
Notation: residue and position, then seven residues on each side, with modifiable residues in lower case

Substrates (3):
- Prkaa1 (protein kinase AMP-activated catalytic subunit alpha 1): T368 FLDDHHLtRPHPERV (in vitro, human kinase); S397 DELNPQKsKHQGVRK (in vitro, human kinase); S486 DEITEAKsGtAtPQR in AdenylateSensor (in vitro, human kinase); S360 LATSPPDsFLDDHHL (in vitro, human kinase); T488 ITEAKsGtAtPQRSG in AdenylateSensor (in vitro, human kinase)
- Prkab2 (protein kinase AMP-activated non-catalytic subunit beta 2): T39 HKIMVGstDDPSVFS (in vitro, human kinase); S38 EHKIMVGstDDPSVF (in vitro, human kinase); S173 KLDSMESsETSCRDL (in vitro, human kinase); S68 WQQDLDDsVKPTQQA (in vitro, human kinase)
- Prkag1 (protein kinase AMP-activated non-catalytic subunit gamma 1): T262 NNLDVsVtKALQHRs (in vitro, human kinase); S269 tKALQHRsHYFEGVL in CBS (in vitro, human kinase); S260 TYNNLDVsVtKALQH (in vitro, human kinase)

Kinase: Ulk1 (unc-51 like autophagy activating kinase 1)
